OTUB1: innate immunity interactions
Curated in InnateDB. Organism: Homo sapiens.

OTUB1 interacts with HIF1AN (physical association). anti tag coimmunoprecipitation, epithelial cell, embryonic kidney cell line, PMID 24145445
OTUB1 interacts with NMRAL1 (physical association). anti tag coimmunoprecipitation, epithelial cell, embryonic kidney cell line, PMID 24763515; affinity chromatography technology, PMID 24763515
RNF2 interacts with OTUB1 (physical association). coimmunoprecipitation, epithelial cell, prostate gland, PMID 24457600; affinity chromatography technology, PMID 24457600
UBE2N interacts with OTUB1 (physical association). affinity chromatography technology, PMID 19615732; affinity chromatography technology, PMID 20725033; affinity chromatography technology, PMID 22679021; anti tag coimmunoprecipitation, epithelial cell, cervical cancer cell line, PMID 24145445; affinity chromatography technology, PMID 24071738